NOP56 (Homo sapiens): relations recorded in Comparative Toxicogenomics Database
Pathway Commons computed the links between genes from records about chemicals. Many just mean that two genes share a chemical or a treatment in the cited papers.

NOP56 has its expression controlled by FGF2 [PMID 37664457]; PIK3CA [PMID 20453058].
NOP56 has its state changed by OGA.
NOP56 is affected by 17beta-estradiol [PMID 15223131, 31614463]; Bisphenol B [PMID 34186270]; Copper [PMID 20971185]; FR900359 [PMID 37730182]; Resveratrol [PMID 12002526, 23557933]; Selenium [PMID 19244175]; Vitamin E [PMID 19244175]; acrolein [PMID 32699268]; acrylamide [PMID 32763439]; afimoxifene [PMID 21233418]; aflatoxin B1 [PMID 19770486, 22100608, 27153756]; all-trans-retinoic acid [PMID 16054129, 16604517, 23724009]; alpha phellandrene [PMID 25075043]; alpha-pinene [PMID 32699268]; atrazine [PMID 22378314, 25929836]; benzo[a]pyrene [PMID 20106945, 32234424]; benzo[a]pyrene diol epoxide I [PMID 19150397]; bis(2-chloroethyl) sulfide [PMID 25102026]; bisphenol A [PMID 29275510, 33296240, 35041872, 37567409]; bisphenol F [PMID 34186270]; bleomycin A5 [PMID 21040473]; caffeine [PMID 35688186]; coumarin [PMID 35688186]; crocidolite asbestos [PMID 29523930]; cyclosporin A [PMID 20106945].
NOP56 is affected by ellagic acid [PMID 12002526]; enzyme inhibitor [PMID 23301498]; estrogen [PMID 21233418]; hexadecanoic acid [PMID 28073184]; hydrogen peroxide [PMID 20044591, 21179406]; ivermectin [PMID 32959892]; leflunomide [PMID 28988120]; melphalan [PMID 22363485]; menadione [PMID 20044591]; methylmercury chloride [PMID 28001369]; nickel atom [PMID 25583101]; nickel sulfate [PMID 22714537]; ozone [PMID 32699268]; perfluorononanoic acid [PMID 32588087]; progesterone [PMID 18037150]; ribonucleotide; rotenone [PMID 33512557]; silicon dioxide [PMID 25895662]; temozolomide [PMID 31758290]; volatile organic compound [PMID 32699268].